A KEGG ortholog group

[Pathways]
  Proteasome (map03050)
  Alzheimer disease (map05010)
  Parkinson disease (map05012)
  Amyotrophic lateral sclerosis (map05014)
  Huntington disease (map05016)
  Spinocerebellar ataxia (map05017)
  Prion disease (map05020)
  Pathways of neurodegeneration - multiple diseases (map05022)

[Functional classification]
  KEGG Orthology (KO) > Brite Hierarchies > Protein families: genetic information processing > Proteasome
  Proteasome > Eukaryotic proteasome > Regulatory particles > PA700 (19S proteasome) > non-ATPase subunits

The ortholog described above: 26S proteasome regulatory subunit N4
KEGG ortholog K06693
Symbol: PSMD9, RPN4

[Genes in model organisms]
  Homo sapiens (human): PSMD9
  Mus musculus (house mouse): Psmd9
  Drosophila melanogaster (fruit fly): CG9588
  Caenorhabditis elegans (nematode): psmd-9
  Saccharomyces cerevisiae (budding yeast): NAS2
  Arabidopsis thaliana (thale cress): AT5G57950
  Rattus norvegicus (rat): Psmd9
  Danio rerio (zebrafish): psmd9
  Schizosaccharomyces pombe (fission yeast): nas2
  Oryza sativa japonica (Japanese rice): 4347083

[References]
  Kaneko T et al. Assembly pathway of the Mammalian proteasome base subcomplex is mediated by multiple specific chaperones. Cell 137:914-25 (2009) doi:10.1016/j.cell.2009.05.008
